steviol glucoside biosynthesis (rebaudioside A biosynthesis)

Source: MetaCyc pathway diagram

Identifier: PWY-7071

Processes:
1. steviol + UDP-α-D-glucose => H+ + UDP + steviolmonoside
   catalysed by: UDPG glucosyltransferase 85C2
2. steviolmonoside + UDP-α-D-glucose => UDP + steviolbioside + H+
3. steviolbioside + UDP-α-D-glucose => H+ + stevioside + UDP
   catalysed by: rebaudioside B glucosyltransferase [multifunctional]
4. UDP-α-D-glucose + steviolmonoside => UDP + rubusoside + H+
   catalysed by: rebaudioside B glucosyltransferase [multifunctional]
5. steviol + UDP-α-D-glucose => UDP + 19-O-β-glucopyranosyl-steviol + H+
   catalysed by: rebaudioside B glucosyltransferase [multifunctional]
6. UDP-α-D-glucose + 19-O-β-glucopyranosyl-steviol => UDP + rubusoside + H+
   catalysed by: UDPG glucosyltransferase 85C2
7. UDP-α-D-glucose + rubusoside => UDP + H+ + stevioside
8. stevioside + UDP-α-D-glucose => UDP + rebaudioside A + H+
   catalysed by: UDPG glucosyltransferase 76G1
9. UDP-α-D-glucose + steviolbioside => UDP + rebaudioside B + H+
   catalysed by: UDPG glucosyltransferase 76G1
10. UDP-α-D-glucose + rebaudioside B => UDP + rebaudioside A + H+
   catalysed by: rebaudioside B glucosyltransferase [multifunctional]
